Possible gene regulation in macrophage THP-1 stimulated by theophylline
Global expression profiling of theophylline response genes in macrophages: evidence of airway anti-inflammatory regulation. Pei-Li Yao, et al. Respir Res. 2005;6(1):89-89. PMC1215521, F7

A model for the possible gene regulation in macrophage THP-1 stimulated by theophylline. There are many differentially expressed genes involved in the response to theophylline, such as ARP2, IL6ST, VEGF-c, and IL-13. The suppression of IL-13 by theophylline might be through cAMP pathway and further inhibits the expression of LTC4 and LTD4.

Possible Homo sapiens genes, matched automatically to the figure's text: IL6ST, VEGFC, CD36, TCN2, PRG1, TESK1, STAT6
Possible Mus musculus genes, matched automatically to the figure's text: Il6st, Cd36, Tcn2, Tesk1, Stat6
